Relations of Homo sapiens L-dopachromate in Recon X, through Pathway Commons
These relations were computed from reaction records, so a cited paper may support only one of the underlying steps.

L-dopachromate is produced from 5,6-dihydroxyindole-2-carboxylate [PMID 8148378]; leucodopachrome [PMID 5294951, 11744399].
L-dopachromate is used to produce 5,6-dihydroxyindole-2-carboxylate [PMID 8148378]; leucodopachrome [PMID 11744399].
L-dopachromate reacts with glutathionate(1-) [PMID 10903891].